MNXR165673: beta-cyclopiazonate dehydrogenase

Reaction: AH2 + alpha-cyclopiazonate = A + beta-cyclopiazonate
Not balanced or not checked.
EC numbers: 1.21.99.1 (beta-cyclopiazonate dehydrogenase)

The same reaction in each source database:
- Rhea 14525: beta-cyclopiazonate + A = alpha-cyclopiazonate + AH2
